Pathway figure: LIPOSA-T pharmacopuncture on localized fat
Paper: Effects of LIPOSA-T pharmacopuncture on localized fat as a fat dissolving injection via regulation of fat metabolism. Mi Hye Kim, et al. Integr Med Res. 2025 Dec;14(4). PMC12391440, F5

Caption: Schematic diagram of LIPOSA-T pharmacopuncture on localized fat. LIPOSA-T pharmacopuncture effectively regulated the insulin signaling pathway and related fat metabolism
